Transcriptomic analysis of the central carbon metabolism (CCM) pathway in Thraustochytrium sp
Salinity Modulates Carbon Flux to Promote Squalene and PUFA Biosynthesis in the Marine Protist Thraustochytrium. Yuetong Zhao, et al. Mar Drugs. 2025 Sep;23(9). PMC12472049, F2

Transcriptomic analysis of the central carbon metabolism (CCM) pathway in Thraustochytrium sp. ATCC 26185 under two comparison groups: NS72 vs. LS72 and HS72 vs. LS72. In each case, the rectangle on the left represents changes in gene expression in the NS72 vs. LS72 group, while the circle on the right indicates changes in the HS72 vs. LS72 group. Abbreviations: G-6-P, glucose-6-phosphate; F-1,6-BP, fructose-1,6-bisphosphate; G-3-P, glyceraldehyde-3-phosphate; PEP, phosphoenolpyruvate; HK, hexokinase; PFK, phosphofructokinase; ALDO, fructose-bisphosphate aldolase; TIM, triose-phosphate isomerase; PGK, phosphoglycerate kinase; PGAM, phosphoglycerate mutase; PYK, pyruvate kinase; PDH, pyruvate dehydrogenase; CS, citrate synthase; ACO, aconitate hydratase; IDH, isocitrate dehydrogenase; α-KGDHC, α-ketoglutarate dehydrogenase complex; SCS, succinyl-CoA synthetase; SDH, succinate dehydrogenase; FUM, fumarase; MDH, malate dehydrogenase; G6PD, glucose-6-phosphate dehydrogenase; PGLS, 6-phosphogluconolactonase; and 6PGD, 6-phosphogluconate dehydrogenase
